Pathway figure: Figure illustrates how kaempferol inhibits digestive system tumors cell proliferation
Paper: The potential of kaempferol in digestive system tumors: recent advances and mechanistic insights. Xunxing Hao, et al. Discov Oncol. 2024 Dec;15(NA). PMC11568081, F3
Text mining of the figure suggests these Homo sapiens genes: ATM, KRAS, CDC25C, H2AX, HNRNPA1, PTBP1, BAX, CDK1, CCNB1

Caption: The figure illustrates how kaempferol inhibits digestive system tumors cell proliferation. Kaempferol modulates the miR-339-5p-hnRNPA1/PTBP1-PKM1/2 axis to suppress glycolysis. It also regulates p21 expression via miR-92a/31, inhibits oncogenic pathways involving KRAS and MAPK, and reduces c-MYC and HIF-1 expression. Additionally, it blocks the G2/M phase of the cell cycle and promotes apoptosis by modulating Bcl-2, Bax, and caspase-3 activity
